Estradiol
Ictalurus punctatus, Comparative Toxicogenomics Database, MeSH D004958

Estradiol binds to protein:
- ESR1, ESR2 (PMID 19913605)
- SHBG (PMID 15081833)

Estradiol results in increased expression of protein:
- ESR1 (PMID 9439733)

Interactions in context:
- 2,2-(2-chlorophenyl-4'-chlorophenyl)-1,1-dichloroethene inhibits the reaction [Estradiol binds to ESR1 protein] (PMID 9439733)
- beta-hexachlorocyclohexane inhibits the reaction [Estradiol binds to ESR1 protein] (PMID 9439733)
- Chlordecone inhibits the reaction [Estradiol binds to ESR1 protein] (PMID 9439733)
- Diethylstilbestrol inhibits the reaction [Estradiol binds to ESR1 protein] (PMID 9439733)
- Ethinyl Estradiol inhibits the reaction [Estradiol binds to ESR1 protein] (PMID 9439733)
- Mestranol inhibits the reaction [Estradiol binds to ESR1 protein] (PMID 9439733)
- Methoxychlor inhibits the reaction [Estradiol binds to ESR1 protein] (PMID 9439733)
- nonylphenol inhibits the reaction [Estradiol binds to ESR1 protein] (PMID 9439733)
- o,p'-DDT inhibits the reaction [Estradiol binds to ESR1 protein] (PMID 9439733)
- Tamoxifen inhibits the reaction [Estradiol binds to ESR1 protein] (PMID 9439733)
